MAGOHB (mago-nashi homolog B (Drosophila))
Signalling relations curated in SPIKE. Organism: Homo sapiens.

- Interacts with: RBM8A (Y2H) [PMID 16189514]; HMG20A (Y2H) [PMID 16189514]; YWHAG [PMID 15324660]